Relations of Homo sapiens SLC18A2 in PANTHER, through Pathway Commons
These relations were computed from reaction records, so a cited paper may support only one of the underlying steps.

SLC18A2 catalyses a step that precedes the step catalysed by SNAP23; SNAP25; SNAP29; STX3; VAMP1; VAMP2; VAMP3; VAMP8.